diguanylate cyclase (PA3343)

Organism: Pseudomonas aeruginosa PAO1
Location: Cytoplasmic Membrane
Specific function: diguanylate cyclase activity